Reaction: diphosphate (MNXM11) + prephytoene diphosphate (MNXM731557) = 2 (2E,6E,10E)-geranylgeranyl diphosphate (MNXM728266)
Mass and charge balanced.
Compounds:
- diphosphate (MNXM11; chebi:33019), HO7P2, charge -3, SMILES [H]OP(=O)([O-])OP(=O)([O-])[O-]
- prephytoene diphosphate (MNXM731557; metacycM:CPD-464), C40H65O7P2, charge -3, SMILES CC(C)=CCC/C(C)=C/CC/C(C)=C/CC/C(C)=C/[C@H]1[C@H](COP(=O)([O-])OP(=O)([O-])[O-])[C@]1(C)CC/C=C(\C)CC/C=C(\C)CCC=C(C)C
- (2E,6E,10E)-geranylgeranyl diphosphate (MNXM728266; chebi:58756), C20H33O7P2, charge -3, SMILES CC(C)=CCC/C(C)=C/CC/C(C)=C/CC/C(C)=C/COP(=O)([O-])OP(=O)([O-])[O-]

The same reaction in each source database:
- MetaCyc: 2 geranylgeranyl diphosphate => prephytoene diphosphate + diphosphate
- ModelSEED: 2 Geranylgeranyl diphosphate = PPi + H+ + Prephytoene diphosphate

Names: PSase; geranylgeranyl-diphosphate geranylgeranyltransferase; geranylgeranyl-diphosphate:geranylgeranyl-diphosphate geranylgeranyltransferase; Geranylgeranyl-diphosphate:geranylgeranyl-diphosphate geranylgeranyltransferase; Geranylgeranyl-diphosphate:geranylgeranyl-diphosphate; R02065; phytoene synthase; phytoene synthetase; prephytoene-diphosphate synthase; 2.5.1.32-RXN.d; 15-cis-phytoene synthase
EC numbers: 2.5.1.32 (15-cis-phytoene synthase); 2.5.1.99 (Deleted entry)
Source identifiers: MetaCyc 2.5.1.32-RXN, ModelSEED rxn01489, ModelSEED rxn27520
MetaNetX MNXR146009
